Candidate Homo sapiens genes, from OCR of the figure and alias matching: LOX, PON1, LCAT, ABCG1, LDLR

Caption: Schematic outline of lipid oxidation and impaired lipoprotein metabolism in psoriasis. Psoriasis pathogenesis activates neutrophil-released myeloperoxidase (MPO) along with nicotinamide adenine dinucleotide phosphate (NADPH) oxidase in plasma, contributing to reactive oxygen species (ROS) and RAS GTPases overactivation in the endothelium. These signaling pathways ultimately lead to the phosphorylation of several transcription factors, such as nuclear factor-kappa B (NF-kB) in macrophages and endothelial cells. The imbalance in the antioxidant system provokes different functional activities of the pro-inflammatory genes. This pathological state developed in the vascular endothelium leads to NLRP3 inflammasome stimulation in macrophages and oxHDL modification of intracellular signaling via lectin-like oxLDL (LOX-I) receptor, which soluble form (sLOX-I) presents in circulation. Impaired paraoxonase I (PONI) enzyme function on high-density lipoprotein (HDL) and excessive inflammatory response lead to further lipid oxidation. Additionally, perivascular fat releases less adiponectin and more pro-inflammatory cytokines, such as IL-6, tumor necrosis factor-alpha (TNF-α), and monocyte chemoattractant protein-I (MCP-I). This cascade of pro-inflammatory and oxidation stimuli further activates synthesis of the lipoxygenase and cyclooxygenase pathways metabolites with generation of counteracting specialized proresolving mediators (SPMs). Sustaining oxidative and inflammatory state triggers excessive development of oxLDL and oxHDL, which results in lipoprotein transport alteration and impairment of the reverse-cholesterol transport (RCT) pathway (shown at left). This leads to insufficient apolipoprotein A-I (ApoA-I) interaction with the adenosine triphosphate-binding cassette transporter AI (ABCAI) transporter on macrophages and decreased cholesterol esterification by lecithin cholesterol acyltransferase (LCAT). This results in decreased return of cholesteryl esters to the liver either directly after interaction with hepatic scavenger receptor-BI (SR-BI) receptors or indirectly after transfer to LDL by cholesteryl ester transfer protein (CETP) and uptake by hepatic LDL receptors (LDL-R).
Paper: Oxidized Lipids and Lipoprotein Dysfunction in Psoriasis. Alexander V. Sorokin, et al. J Psoriasis Psoriatic Arthritis. ;5(4):139-146. PMC7646705, F1
Pathway figure: Schematic outline of lipid oxidation and impaired lipoprotein metabolism in psoriasis
